Inositol 1,4,5-Trisphosphate
Oryctolagus cuniculus, Comparative Toxicogenomics Database, MeSH D015544

Interactions in context:
- Inositol 1,4,5-Trisphosphate affects the reaction [[GNRH1 protein binds to and results in increased activity of GNRHR protein] which results in decreased chemical synthesis of Progesterone] (PMID 20880984)
